Organism: Bartonella henselae (strain ATCC 49882 / DSM 28221 / CCUG 30454 / Houston 1) (Rochalimaea henselae)

Member: tRNA-cytidine(32) 2-sulfurtransferase, gene ttcA (BH08400), UniProt Q6G5E1, EC 2.8.1.-
  cytidine(32) in tRNA + S-sulfanyl-L-cysteinyl-[cysteine desulfurase] + AH2 + ATP => 2-thiocytidine(32) in tRNA + L-cysteinyl-[cysteine desulfurase] + A + AMP + diphosphate + H(+) [RHEA:57048]
  Cofactors: Mg(2+), [4Fe-4S] cluster
  Location: Cytoplasm
  Evidence for the pathway: by sequence model

Pathway: tRNA modification in Bartonella henselae (strain ATCC 49882 / DSM 28221 / CCUG 30454 / Houston 1) (Rochalimaea henselae).
